SynGO synapse annotation of Kctd16
GO-CAM causal activity model. Organism: Rattus norvegicus.
Rationale: Figure 1: identification of KCTD8, KCTD12, KCTD12B and KCTD16 as subunits of native GABAB receptors by AP+ MS of both GABAB1 and GABAB2 receptors. No KCTD-specific peptides were detected in affinity purifications with anti-GABAB1 and anti-GABAB2 from brains of GABAB1 and GABAB2 knockout mice, respectively. Co-assembly of the identified KCTD proteins with native GABAB receptors was further corroborated by reverse affinity purifications (Supplementary Fig. 3C + 6) and western blot analysis of native gel separations of brain membrane fractions (Fig. 1C) Figure 4b: Experiments in CHO cells, co-expressing co-expressing GABAB, Kir3.1/3.2 channels and the different KCTD proteins. GABAB-activated Kir3 currents elicited by 25-s applications of baclofen the pronounced differences in kinetics upon expression of KCTD16 compared to without. Figure 4c: KCDT16 significantly influenced the agonist concentration dependence of the GABAB responses as determined by apparent dose- response relationships with baclofen. Taken together, the paper demonstrates that KCTD proteins endow GABAB receptors with subtype-specific properties of their G-protein signalling, regulating the the activity of voltage-gated calcium and inward-rectifier potassium channels. As KCTD16 GABAB receptors, Kir3 channels and CaV channels all localize to both the pre- and postsynaptic membrane, the GO-term "G protein-coupled neurotransmitter receptor activity involved in regulation of presynaptic membrane potential" was selected, as well as "G protein-coupled neurotransmitter receptor activity involved in regulation of postsynaptic membrane potential" (annotation #5556). Experimental description: "To test whether co-assembled KCTD proteins alter the functional properties of GABAB receptors, GABAB(1,2) or GABAB(1,2)-KCTD heteromultimers were co-expressed in Xenopus oocytes or Chinese hamster ovary (CHO) cells together with the Gbc-regulated effector ion channels Kir3 or Cav2.1/Cav2.2 (corresponding to P/Q-type and N-type channels)." "Finally, the KCTD effects were examined in cultured hippocampal neurons, which show robust Kir3-mediated GABAB responses18 and express KCTD proteins 8, 12 and 16 (Supplementary Fig. 11)." Genebank accession number peptide identified by MS: XP_225971.4 (Supplementary Figure 4)
Gene products: Kctd16

Annotated activities:
1. G protein-coupled neurotransmitter receptor activity, enabled by Kctd16 [cell-based assay, direct assay, electrophysiology assay, over expression analysis: PMID 20400944]